Osmolyte Signatures for the Protection of Aspergillus sydowii Cells under Halophilic Conditions and Osmotic Shock
Osmolyte Signatures for the Protection of Aspergillus sydowii Cells under Halophilic Conditions and Osmotic Shock. Eya Caridad Rodríguez-Pupo, et al. J Fungi (Basel). 2021 Jun;7(6):414. PMC8228332, F2

Pathways for the synthesis of metabolites with possible osmolyte functions in response to salinity. The pathway has been modified from the Aspergillus nidulans KEGG pathway. Enzymes involved in the regulation of osmolyte concentration and depicted with the color grey: trehalose pathway; green: mannitol; blue: glycerol; purple: erythritol, and red: arabitol were evaluated by qPCR. The enzymes depicted in light orange were not evaluated. TPSA (Trehalose phosphate synthase), STPS (Heat shock trehalose phosphate synthase), CCG-9 (Trehalose phosphate synthase), TPP (Trehalose-6-P phosphatase), MTLD (Mannitol-1-phosphate 5-dehydrogenase), M2DH (Mannitol 2-dehydrogenase), MPP (Manitol/Hexitol phosphatase), HK (Hexokinase), GPI (Phospho-glucose isomerase), PFK (Phospho-fructokinase), ALD (Aldolase), GPD (Glycerol-3-P dehydrogenase), GPP (Glycerol-3-P phosphatase), GUT1 (Glycerol-kinase), HAD1(Halo-acid dehalogenase), DAK1 (Dihydroxyacetone kinase) GLD1 (Glycerol dehydrogenase). TKT (Transketolase), TAD (Trans-aldolase), LAR (L-arabinose), ARDH (L-arabinitol dehydrogenase), D-XK (D-Xylose Kinase), ER (Erythrose reductase).
